EC 7.4.2.6: ABC-type oligopeptide transporter (BRENDA) (part 1 of 2)
Reaction: ATP + H2O + oligopeptide-[oligopeptide-binding protein][side 1] = ADP + phosphate + oligopeptide[side 2] + [oligopeptide-binding protein][side 1]
Class: Translocases > Catalysing the translocation of amino acids and peptides > Linked to the hydrolysis of a nucleoside triphosphate
Synonyms: More, oligopeptide permease, Opp, oligopeptide-binding protein, AppA, OppA, ecto-ATPase, oligopeptide ABC transporter, oligopeptide transporter, oligogopeptide permease protein A, oligogopeptide permease, membrane-associated oligopeptide permease, oligopeptide permease transporter, Opp transporter, oligopeptide permease A, Hly-OppA, Opp3, PepT1, transport receptor, oligopeptide-binding protein A, CgOpt1, OPT, Opt2, OPT6, AtOPT6, ScOPT1, glutathione transporter, oligopeptide transporter 1, BldK transporter, Opp1, oligopeptide transporter substrate-binding protein, OppF, McjD, oligopeptide-transporting ATPase

Protein:
- Salmonella enterica subsp. enterica serovar Typhimurium, Streptomyces coelicolor, Borreliella burgdorferi, Bacillus subtilis, Escherichia coli, Xenorhabdus nematophila, Mycoplasma hominis, Bacillus thuringiensis, Lactococcus lactis, Escherichia coli K-12, Escherichia coli K-12 SS320, Borreliella burgdorferi N40, Mycobacterium tuberculosis, Dicentrarchus labrax, Moraxella catarrhalis, Moraxella catarrhalis 035E, Staphylococcus aureus, Staphylococcus aureus MW2, Ligilactobacillus salivarius, Mycobacterium avium, Medicago truncatula [Gallagher 1989, Hiles 1987, Nodwell 1996, Pearce 1992, Bono 1998, Cosby 1998, Staskawicz 1980, Andrews 1986a, Andrews 1986b, Orchard 2004, Solomon 2003, Hopfe 2004, Wang 2004, Gominet 2001, Doeven 2008, Nakamatsu 2007, Medrano 2007, Berntsson 2009, Flores-Valdez 2009, Sangaletti 2009, Jones 2014, Ding 2012, Wang 2015, Danelishvili 2014, Choudhury 2014]
- further papers [Castro-Rodriguez 2021]
- OPT1; Saccharomyces cerevisiae [Pike 2009]
- RN6390; Staphylococcus aureus, Staphylococcus aureus RN6390 [Borezee-Durant 2009]
- ami genes encoded peptide transporter system, strains LMD-9, GCNRZ1066, and LMG18311 posessing two or three oligopeptide-binding proteins; Streptococcus thermophilus [Gardan 2009]
- bldK, a gene cluster that encodes the components of an oligopeptide permease family of the ATP-binding cassette, ABC, transporter; Streptomyces coelicolor, Streptomyces coelicolor A3(2), Streptomyces griseus, Streptomyces griseus IFO 13350 [Akanuma 2011]
- cultured in HeLa cells; Mycoplasma hominis [Hopfe 2008]
- gene OPT2; Saccharomyces cerevisiae [Aouida 2009]
- genes dpp, appA, and oppA; Bacillus subtilis [Levdikov 2004]
- group A streptococci, i.e. GAS, strains SW507 and A-20, genes oppA, oppB, oppC, oppD, and oppF, encoding isozymes OppA, OppB, OppC, OppD, and OppF; Streptococcus sp. [Wang 2005]
- isozyme AtOPT6; Arabidopsis thaliana [Pike 2009]
- pv. campestris; no activity in Xanthomonas campestris [Moutran 2004]
- pv. citri, i.e. Xanthomonas citri, strain 306, gene oppA; Xanthomonas axonopodis [Balan 2008]
- strains NCTC8325 and RN6390, four opp operons, opp-1, opp-2, opp-3, and opp-4, plus an opp-5A gene encoding a putative peptide-binding protein; Staphylococcus aureus [Hiron 2007]
- oppA (Q0PRU9) (gene oppA); Vibrio furnissii [Wu 2007]
- oppAIV (H7C7K8) (OppA4); Borreliella burgdorferi, Borreliella burgdorferi B31 [Groshong 2017]
- oppF (Q5V9R8), oppD (Q5V9R9), AL536_11740 (Q5V9S0), oppB (Q5V9S1), oppA (Q5V9S2) (oppF (Q5V9R8): OppF; opp gene cluster encoding five isozymes including OppF; oppD (Q5V9R9): OppD; opp gene cluster encoding five isozymes including OppD; AL536_11740 (Q5V9S0): OppC; opp gene cluster encoding five isozymes including OppC; oppB (Q5V9S1): OppB; opp gene cluster encoding five isozymes including OppB; oppA (Q5V9S2): OppA; opp gene cluster encoding five isozymes including OppA); Vibrio fluvialis, Vibrio fluvialis KCTC 2473 / ATCC 33809 [Lee 2004]
- OPT1 (C6ZRH8); Colletotrichum aeschynomenes [BRENDA reference 711605]
- PepT1 (A8YV68); Gadus morhua [Amberg 2008]
- Q8PP30, Q8PP31, Q8PP32 (Q8PP30: gene oppC; pv. citri; Q8PP31: gene oppB; pv. citri; Q8PP32: gene oppA; pv. citri); Xanthomonas axonopodis [Moutran 2004]
- Q9LCV8 (orf7, isozyme oppA1; ATCC 24076, genes oppA1 and oppA2); Streptomyces clavuligerus [Lorenzana 2004]
- TM_0056 (Q9WXR2); Thermotoga maritima, Thermotoga maritima ATCC 43589 [Yoon 2016]

Natural substrates and products:
- OppA is important in pathogenesis of group A streptococci; Streptococcus sp. [Wang 2005]
- OppA protein does not play a direct role in the sensitivity to aminoglycosides in Escherichia coli K12, overview; Escherichia coli K-12, Escherichia coli K-12 SS320 [Nakamatsu 2007]
- PepT1 may play an important role in the larval nutrition since it is widely expressed in the digestive tract, PepT1 expression depends on the diet, overview; Gadus morhua [Amberg 2008]
- enzyme stimulates competence development and the initiation of sporulation by importing specific signaling peptides; Bacillus subtilis [Solomon 2003]
- isozyme OppA is involved in biofilm formation in Vibrio fluvialis; Vibrio fluvialis, Vibrio fluvialis KCTC 2473 / ATCC 33809 [Lee 2004]
- opp3 participates in extracellular protease regulation during growth in milk; Staphylococcus aureus, Staphylococcus aureus RN6390 [Borezee-Durant 2009]
- the Borrelia burgdorferi oligopeptide permease contains five different substrate binding proteins, i.e. OppA proteins, that interact with the integral membrane components of the transporter, expression of the OppA proteins is individually regulated and may play different roles in adaptation to host environments, overview; Borreliella burgdorferi, Borreliella burgdorferi N40 [Medrano 2007]
- the ecto-ATPase OppA, the surface-localized substrate-binding domain of the oligopeptide permease, of Mycoplasma hominis induces ATP release and both apoptotic and necrotic cell death in HeLa cells, overview; Mycoplasma hominis [Hopfe 2008]
- the enzyme follows a mechanism for peptide selection based on amino-acid composition rather than sequence, overview; Lactococcus lactis [Berntsson 2009]
- the oligopeptide transport system is essential for the development of natural competence in Streptococcus thermophilus strain LMD-9, mutational analysis, overview; Streptococcus thermophilus [Gardan 2009]
- the purified protein exhibits host-specific in vitro hemolytic activity against various mammalian erythrocytes and apparent cytotoxicity in CHO-K1 cells; Vibrio furnissii [Wu 2007]
- the two isozymes OppA1 and OppA2 are essential for production of beta-lactamase inhibitor clavulinic acid; Streptomyces clavuligerus [Lorenzana 2004]
- ATP + H2O + bradykinin/out -> ADP + phosphate + bradykinin/in (i.e. RPPGFSPFR, specific for isozyme OppA2); Streptomyces clavuligerus [Lorenzana 2004]
- ATP + H2O + oligopeptide-[oligopeptide-binding protein][side 1] -> ADP + phosphate + oligopeptide[side 2] + [oligopeptide-binding protein][side 1]; Borreliella burgdorferi, Borreliella burgdorferi B31 [Groshong 2017]
- ATP + H2O + oligopeptide/out -> ADP + phosphate + oligopeptide/in (a 655 Da oligopeptide); Streptomyces coelicolor, Streptomyces griseus, Streptomyces coelicolor A3(2), Streptomyces griseus IFO 13350 [Akanuma 2011]
- ATP + H2O + oligopeptide/out -> ADP + phosphate + oligopeptide/in (enzyme plays an important nutritional role and is required for the recycling of cell wall peptides); Salmonella enterica subsp. enterica serovar Typhimurium [Hiles 1987]
- ATP + H2O + oligopeptide/out -> ADP + phosphate + oligopeptide/in (growth of E. coli in the presence of Leu results in increased synthesis of the OppA-encoded periplasmic binding protein); Escherichia coli [Andrews 1986a]
- ATP + H2O + oligopeptide/out -> ADP + phosphate + oligopeptide/in (the Ami transporter is involved in the regulatory pathway that controls the induction of the competence state in Streptococcus thermophilus, and also that natural transformation can be turned on in CDM during the exponential growth phase, oligopeptide-binding protein AmiA3 plays the major role, overview); Streptococcus thermophilus [Gardan 2009]
- ATP + H2O + oligopeptide/out -> ADP + phosphate + oligopeptide/in (the enzyme imports exogenous peptides that play roles as source of amino acids and in the signalling pathways leading to development of competence and sporulation, overview); Bacillus subtilis [Levdikov 2004]
- ATP + H2O + oligopeptide/out -> ADP + phosphate + oligopeptide/in (the enzyme is required for expression of the srf operon in response to changes in culture pH); Bacillus subtilis [Cosby 1998]
- ATP + H2O + oligopeptide/out -> ADP + phosphate + oligopeptide/in (the enzyme is responsible for the import of an extracellular signal governing aerial mycelium formation); Streptomyces coelicolor [Nodwell 1996]
- ATP + H2O + oligopeptide/out -> ADP + phosphate + oligopeptide/in (the genes of the trp-linked opp operon are subject to transcriptional regulation, their expression is elevated by supplementation of the growth medium with either L-Leu or L-Ala and by growth of the opp-lac fusion-containing strains under anaerobic conditions); Escherichia coli [Andrews 1986b]
- ATP + H2O + oligopeptide/out -> ADP + phosphate + oligopeptide/in (transport of the phytotoxic tripeptide phaseolotoxin into E. coli cells or cells of Salmonella typhimurium. Mutants defective in oligopeptide permease are resistant to phaseolotoxin); Salmonella enterica subsp. enterica serovar Typhimurium, Escherichia coli [Staskawicz 1980]
- ATP + H2O + olipopeptide/out -> ADP + phosphate + oligopeptide/in; Mycoplasma hominis, Staphylococcus aureus, Staphylococcus aureus MW2, Ligilactobacillus salivarius, Mycobacterium avium [Hopfe 2008, Ding 2012, Wang 2015, Danelishvili 2014]
- ATP + H2O + olipopeptide/out -> ADP + phosphate + oligopeptide/in (Hly-OppA has multiple functions in solute binding, in in vitro hemolysis, in antibiotic resistance, and as a virulence factor in bacterial pathogenesis, overview); Vibrio furnissii [Wu 2007]
- ATP + H2O + olipopeptide/out -> ADP + phosphate + oligopeptide/in (oligopeptides internalized by oligopeptide permease transporters play key roles in bacterial nutrition, signaling, and virulence, opp-3 is the only transporter to be regulated by specific amino acids, tyrosine and phenylalanine at the transcription level, and Opp-3 appears to be the main Opp system supplying the cell with peptides as nutritional sources, overview); Staphylococcus aureus [Hiron 2007]
- ATP + H2O + olipopeptide/out -> ADP + phosphate + oligopeptide/in (the enzyme binds peptides of 3 to 16 amino acids, regardless of the presence of arginine in the peptide); Moraxella catarrhalis, Moraxella catarrhalis 035E [Jones 2014]
- ATP + H2O + olipopeptide/out -> ADP + phosphate + oligopeptide/in (the extracytoplasmic lipid-anchored substrate-binding protein, or receptor, OppA delivers peptides to an integral membrane complex OppBCDF, or translocator, where, on ATP binding and hydrolysis, translocation across the membrane takes place, mechanism studied in model membrane vesicles, overview); Lactococcus lactis [Doeven 2008]
- ATP + H2O + olipopeptide/out -> ADP + phosphate + oligopeptide/in (the oligopeptide-binding protein, OppA, binds and ushers oligopeptide substrates to the membrane-associated oligopeptide permease, Opp, a multi-component ABC-type transporter involved in the uptake of oligopeptides); Xanthomonas axonopodis [Balan 2008]
- ATP + H2O + phosphinotricyl-alanyl-alanine/out -> ADP + phosphate + phosphinotricyl-alanyl-alanine/in (import of the toxic tripeptide, isozymes OppA1 and OppA2); Streptomyces clavuligerus [Lorenzana 2004]
- ATP + H2O + polar amino acid/out -> ADP + phosphate + polar amino acid/in; Moraxella catarrhalis, Moraxella catarrhalis 035E [Jones 2014]

Substrates and products:
- AtOPT6 displays high affinity for penta- and dodecapeptides, but low affinity for GSH, substrate specificity of AtOPT6, inward currents caused by KLLG and KLLLG application are 3 to 7fold greater than with KLG, overview; Arabidopsis thaliana [Pike 2009]
- OppA binds ATP and ADP but not GTP; Mycoplasma hominis [Hopfe 2008]
- OppA binds peptides of an exceptionally wide range of lengths of 4 to 35 residues with no apparent sequence preference. A huge cavity allows binding of very long peptides, and a lack of constraints for the position of the N and C termini of the ligand is compatible with binding of peptides with varying lengths, e.g. bradykinin, RPPGFSPFR; Lactococcus lactis [Berntsson 2009]
- ScOPT1 substrate specificity, overview. KLLLG, RPPGF, DRVYIHPF or AtCLE19p12 cause no inward currents in ScOPT1-expressing oocytes; Saccharomyces cerevisiae [Pike 2009]
- substrate binding proteins OppA1, OppA2 show preference for tripeptides over dipeptides and loger-chain peptides. OppA1 is able to accomodate peptides composed of bulky residues, OppA2 and OppA3 prefer peptides composed of small nonpolar amino acids. All three Opp proteins prefer L-amino acids rather than D-amino acids; Borreliella burgdorferi [Wang 2004]
- the enzyme does not have a specific affinity for peptides containing arginine; Moraxella catarrhalis, Moraxella catarrhalis 035E [Jones 2014]
- ATP + H2O + AtCLE19p12/out -> ADP + phosphate + AtCLE19p12/in (in Xenopus laevis oocytes, injected with AtOPT6 cRNA); Arabidopsis thaliana [Pike 2009]
- ATP + H2O + bradykinin/out -> ADP + phosphate + bradykinin/in (i.e. RPPGFSPFR, specific for isozyme OppA2, ATP hydrolysis is coupled to peptide translocation); Streptomyces clavuligerus [Lorenzana 2004]
- ATP + H2O + CLE/out -> ADP + phosphate + CLE/in (in Xenopus laevis oocytes, injected with AtOPT6 cRNA, CLE is transported by AtOPT6 with high affinity); Arabidopsis thaliana [Pike 2009]
- ATP + H2O + ethidium/in -> ADP + phosphate + ethidium/out; Escherichia coli [Choudhury 2014]
- ATP + H2O + GGFL/out -> ADP + phosphate + GGFL/in (in Xenopus laevis oocytes, injected with AtOPT6 cRNA. GGFL-induced currents are pH-dependent); Arabidopsis thaliana [Pike 2009]
- ATP + H2O + GGFL/out -> ADP + phosphate + GGFL/in (in Xenopus laevis oocytes, injected with ScOPT1 cRNA); Saccharomyces cerevisiae [Pike 2009]
- ATP + H2O + GGFM/out -> ADP + phosphate + GGFM/in (in Xenopus laevis oocytes, injected with AtOPT6 cRNA); Arabidopsis thaliana [Pike 2009]
- ATP + H2O + GGGQATGPPNTSYMPGMPGD-[GGGQATGPPNTSYMPGMPGD-binding protein][side 1] -> ADP + phosphate + GGGQATGPPNTSYMPGMPGD[side 2] + [GGGQATGPPNTSYMPGMPGD-binding protein][side 1]; Thermotoga maritima, Thermotoga maritima ATCC 43589 [Yoon 2016]
- ATP + H2O + GSH/out -> ADP + phosphate + GSH/in (in Xenopus laevis oocytes, injected with AtOPT6 cRNA. GSH-induced currents are pH-dependent, low affinity GSH transport of AtOPT6); Arabidopsis thaliana [Pike 2009]
- ATP + H2O + GSH/out -> ADP + phosphate + GSH/in (in Xenopus laevis oocytes, injected with ScOPT1 cRNA); Saccharomyces cerevisiae [Pike 2009]
- ATP + H2O + GSSG/out -> ADP + phosphate + GSSG/in (in Xenopus laevis oocytes, injected with ScOPT1 cRNA); Saccharomyces cerevisiae [Pike 2009]
- ATP + H2O + Hoechst 33342/in -> ADP + phosphate + Hoechst 33342/out; Escherichia coli [Choudhury 2014]
- ATP + H2O + KLG/out -> ADP + phosphate + KLG/in (in Xenopus laevis oocytes, injected with AtOPT6 cRNA); Arabidopsis thaliana [Pike 2009]
- ATP + H2O + KLGL/out -> ADP + phosphate + KLGL/in (in Xenopus laevis oocytes, injected with AtOPT6 cRNA); Arabidopsis thaliana [Pike 2009]
- ATP + H2O + KLLLG/out -> ADP + phosphate + KLLLG/in (in Xenopus laevis oocytes, injected with AtOPT6 cRNA); Arabidopsis thaliana [Pike 2009]
- ATP + H2O + KLLLLG/out -> ADP + phosphate + KLLLLG/in (in Xenopus laevis oocytes, injected with AtOPT6 cRNA); Arabidopsis thaliana [Pike 2009]
- ATP + H2O + microcin J25/in -> ADP + phosphate + microcin J25/out; Escherichia coli [Choudhury 2014]
- ATP + H2O + oligopeptide/out -> ADP + phosphate + oligopeptide/in; Salmonella enterica subsp. enterica serovar Typhimurium, Streptomyces coelicolor, Borreliella burgdorferi, Bacillus subtilis, Escherichia coli, Mycoplasma hominis, Streptomyces griseus, Streptomyces coelicolor A3(2), Streptomyces griseus IFO 13350 [Gallagher 1989, Hiles 1987, Nodwell 1996, Pearce 1992, Bono 1998, Cosby 1998, Staskawicz 1980, Andrews 1986a, Andrews 1986b, Hopfe 2004, Akanuma 2011]
- ATP + H2O + oligopeptide/out -> ADP + phosphate + oligopeptide/in (ATP hydrolysis is coupled to peptide translocation, the enzyme has a lipid-modified, membrane-anchored extracellular protein binding domain which serve as a receptor for the system, peptide ligand pocket structure of AppA, overview); Bacillus subtilis [Levdikov 2004]
- ATP + H2O + olipopeptide/out -> ADP + phosphate + oligopeptide/in; Lactococcus lactis, Xanthomonas axonopodis, Staphylococcus aureus, Vibrio furnissii [Doeven 2008, Balan 2008, Hiron 2007, Wu 2007]
- ATP + H2O + phosphinotricyl-alanyl-alanine/out -> ADP + phosphate + phosphinotricyl-alanyl-alanine/in (a toxic tripeptide, isozymes OppA1 and OppA2, ATP hydrolysis is coupled to peptide translocation); Streptomyces clavuligerus [Lorenzana 2004]
- ATP + H2O + phytochelatin/out -> ADP + phosphate + phytochelatin/in (i.e. (gamma -Glu-Cys) 2 -Gly, in Xenopus laevis oocytes, injected with AtOPT6 cRNA); Arabidopsis thaliana [Pike 2009]
- ATP + H2O + phytochelatin/out -> ADP + phosphate + phytochelatin/in (i.e. (gamma -Glu-Cys) 2 -Gly, in Xenopus laevis oocytes, injected with ScOPT1 cRNA); Saccharomyces cerevisiae [Pike 2009]
- ATP + H2O + X-Ala-Ala-Ala-[X-Ala-Ala-Ala-binding protein][side 1] -> ADP + phosphate + X-Ala-Ala-Ala[side 2] + [X-Ala-Ala-Ala-binding protein][side 1]; Borreliella burgdorferi, Borreliella burgdorferi B31 [Groshong 2017]

Cofactors:
- ATP; Streptococcus thermophilus [Gardan 2009]

Metals and ions:
- Mg2+; Bacillus subtilis [Levdikov 2004]
- Mg2+ (required); Lactococcus lactis [Doeven 2008]

Activators (+):
- Hoechst 33342; Escherichia coli [Choudhury 2014]
- microcin J25 (the ATPase activity of the enzyme reconstituted in proteoliposomes is stimulated by microcin J25 in a concentration-dependent manner); Escherichia coli [Choudhury 2014]

Inhibitors (-):
- 4',4'-diisothiocyanostilbene-2,2'-disulfonate (i.e. DIDS); Mycoplasma hominis [Hopfe 2008]
- 4',4'-diisothiocyanostylbene-2',2'-disulfonic acid (0.5 mM, about 25% residual activity); Mycoplasma hominis [Hopfe 2004]
- 5'-fluorosulfonyl-benzoyladenosine (1 mM, about 25% residual activity); Mycoplasma hominis [Hopfe 2004]
- adenosine 5'-(beta,gamma-imido)triphosphate; Escherichia coli [Choudhury 2014]
- ortho-vanadate; Escherichia coli [Choudhury 2014]
- suramin; Mycoplasma hominis [Hopfe 2008]
- Trypsin (tryptic digestion of OppA was protected by ATP and ADP but not by GTP or CTP); Mycoplasma hominis [Hopfe 2008]

IC50:
- 0.0395 mM for adenosine 5'-(beta,gamma-imido)triphosphate (pH and temperature not specified in the publication); Escherichia coli [Choudhury 2014]
- 0.0616 mM for ortho-vanadate (pH and temperature not specified in the publication); Escherichia coli [Choudhury 2014]

KM:
- PepT1 shows an increase in apparent substrate affinity at acidic pH, kinetics at pH 6.0-8.0, overview; Dicentrarchus labrax [Sangaletti 2009]
- 0.18 mM for ATP (pH 7.5, 37°C); Mycoplasma hominis [Hopfe 2004]

Specific activity:
- biofilm formation assay of wild-type and mutant strains; Vibrio furnissii [Wu 2007]
- substrate specificity and current kinetics, overview; Arabidopsis thaliana [Pike 2009]

Function:
- Genes Mtb Rv3666c-Rv3663c encode an Opp transport system dispensable for in vitro growth. The Opp loss of function mutant shows no in vitro growth defect, but has diminished burden during chronic infection and produces a slightly delayed time to death of animals when compared to wild-type infection. But disruption of the opp locus affects the expression of genes involved in the production of mycobacterial lipids; Mycobacterium tuberculosis [Flores-Valdez 2009]
- morphology of wild type and cgopt1 mutants in presence or absence of iodoacetic acid, overview; Colletotrichum aeschynomenes [BRENDA reference 711605]
- transcription of the bldK-g operon is affected by adpA deletion, but appears not to be directly regulated by AdpA; Streptomyces coelicolor, Streptomyces griseus [Akanuma 2011]
- malfunction (aknockout mutant shows marked impairment in its capacity to persist in the respiratory tract compared to the wild type in a mouse pulmonary clearance model); Moraxella catarrhalis [Jones 2014]
- malfunction (loss of enzyme function abrogates spirochete growth in vitro); Borreliella burgdorferi [Groshong 2017]
- malfunction (mutations in OppA transport domain result in Mycobacterium avium impairment in macrophages and in mice); Mycobacterium avium [Danelishvili 2014]
- physiological function (CgOPT1 is involved in regulation of fungal response to iodoacetic acid, and is also necessary for full virulence, but it is unclear whether this phenotype is related to auxin. CgOpt1 is probably associated only with light-dependent sporulation, and is not required for light-independent sporulation); Colletotrichum aeschynomenes [BRENDA reference 711605]
- physiological function (PepT1 is an integral plasma membrane protein responsible for the uptake of dietary di- and tripeptides in cells. It transports peptides against a concentration gradient in a pH-dependent manner. PepT1 transporter is electrogenic); Dicentrarchus labrax [Sangaletti 2009]
- physiological function (SYL7 can transport short peptides and complements defects of a yeast strain lacking Opt1 function. Mutant plant with decreased expression of YSL7 have lower nitrogen fixation rates and show reduced plant growth whether grown in symbiosis with rhizobia or not. YSL7 mutants accumulate more copper and iron in the nodules); Medicago truncatula [Castro-Rodriguez 2021]
- physiological function (ScOPT1 is a high affinity GSH transporter. Fungal OPTs function in nutrient uptake from the environment); Saccharomyces cerevisiae [Pike 2009]
- physiological function (bldK, a gene cluster that encodes the components of an oligopeptide permease family of the ATP-binding cassette transporter, shows direct involvement in the extracellular signaling); Streptomyces coelicolor, Streptomyces griseus [Akanuma 2011]
- physiological function (the bacterium controls production of some exposed molecules by importing oligopeptide signals via permeases. Such oligopeptides modulate intracellular signaling pathways, overview. Also Opp is required to modulate the expression of several genes, most of them encoding surface-exposed molecules, e.g. the virulence-associated lipids mycolic acids and phthiocerol dimycocerosates, as well as PE-family proteins); Mycobacterium tuberculosis [Flores-Valdez 2009]
- physiological function (the enzyme confers specific resistance to taurine-conjugated bile salts. Enzyme overexpression confers 20fold higher tolerance to 0.5% oxgall in Lactobacillus salivarius as well as 1.8fold and 3.6fold higher survival when exposed to the sublethal concentration of sodium taurocholate and sodium taurodeoxycholate, respectively, while no significant change is observed when exposed to sodium glycocholate and sodium glycodeoxycholate. In addition, enzyme overexpression also leads to significantly increased resistance to heat (55°C) and salt (7.5% (w/v) NaCl) stresses); Ligilactobacillus salivarius [Wang 2015]
- physiological function (the enzyme is essential for viability, morphogenesis, and virulence within the mammalian host); Borreliella burgdorferi [Groshong 2017]
- physiological function (the enzyme is involved in an active transport of oligopeptides across the cell membrane); Mycobacterium avium [Danelishvili 2014]
- physiological function (unlike in fungi, plant OPTs do not function in nutrient uptake from the environment, but OPT6 can transport plant signaling peptides); Arabidopsis thaliana [Pike 2009]

References:
[Gallagher 1989] Gallagher, M.P.; Pearce, S.R.; Higgins, C.F. Identification and localization of the membrane-associated, ATP-binding subunit of the oligopeptide permease of Salmonella typhimurium (1989), Eur. J. Biochem., 180, 133-141.
[Hiles 1987] Hiles, I.D.; Gallagher, M.P.; Jamieson, D.J.; Higgins, C.F. Molecular characterization of the oligopeptide permease of Salmonella typhimurium (1987), J. Mol. Biol., 195, 125-142.
[Nodwell 1996] Nodwell, J.R.; McGovern, K.; Losick, R. An oligopeptide permease responsible for the import of an extracellular signal governing aerial mycelium formation in Streptomyces coelicolor (1996), Mol. Microbiol., 22, 881-893.
[Pearce 1992] Pearce, S.R.; Mimmack, M.L.; Gallagher, M.P.; Gileadi, U.; Hyde, S.C.; Higgins, C.F. Membrane topology of the integral membrane components, OppB and OppC, of the oligopeptide permease of Salmonella typhimurium (1992), Mol. Microbiol., 6, 47-57.
[Bono 1998] Bono, J.L.; Tilly, K.; Stevenson, B.; Hogan, D.; Rosa, P. Oligopeptide permease in Borrelia burgdorferi: putative peptide-binding components encoded by both chromosomal and plasmid loci (1998), Microbiology, 144, 1033-1044.
[Cosby 1998] Cosby, W.M.; Vollenbroich, D.; Lee, O.H.; Zuber, P. Altered srf expression in Bacillus subtilis resulting from changes in culture pH is dependent on the Spo0K oligopeptide permease and the ComQX system of extracellular control (1998), J. Bacteriol., 180, 1438-1445.
[Staskawicz 1980] Staskawicz, B.J.; Oanopoulos, N.J. Phaseolotoxin transport in Escherichia coli and Salmonella typhimurium via the oligopeptide permease (1980), J. Bacteriol., 142, 474-479.
[Andrews 1986a] Andrews, J.C.; Blevins, T.; Short, S.A. Regulation of peptide transport in Escherichia coli: induction of the trp-linked operon encoding the oligopeptide permease (1986), J. Bacteriol., 165, 428-433.
[Andrews 1986b] Andrews, J.C.; Short, S.A. opp-lac Operon fusions and transcriptional regulation of the Escherichia coli trp-linked oligopeptide permease (1986), J. Bacteriol., 165, 434-442.
[Orchard 2004] Orchard, S.S.; Goodrich-Blair, H. Identification and functional characterization of a Xenorhabdus nematophila oligopeptide permease (2004), Appl. Environ. Microbiol., 70, 5621-5627.
[Moutran 2004] Moutran, A.; Quaggio, R.B.; Balan, A.; Ferreira, L.C.; Ferreira Rde, C. The oligopeptide permease (Opp) of the plant pathogen Xanthomonas axonopodis pv. citri (2004), Curr. Microbiol., 48, 354-359.
[Solomon 2003] Solomon, J.; Su, L.; Shyn, S.; Grossman, A.D. Isolation and characterization of mutants of the Bacillus subtilis oligopeptide permease with altered specificity of oligopeptide transport (2003), J. Bacteriol., 185, 6425-6433.
[Hopfe 2004] Hopfe, M.; Henrich, B. OppA, the substrate-binding subunit of the oligopeptide permease, is the major Ecto-ATPase of Mycoplasma hominis (2004), J. Bacteriol., 186, 1021-1928.
[Wang 2004] Wang, X.G.; Kidder, J.M.; Scagliotti, J.P.; Klempner, M.S.; Noring, R.; Hu, L.T. Analysis of differences in the functional properties of the substrate binding proteins of the Borrelia burgdorferi oligopeptide permease (Opp) operon (2004), J. Bacteriol., 186, 51-60.
[Gominet 2001] Gominet, M.; Slamti, L.; Gilois, N.; Rose, M.; Lereclus, D. Oligopeptide permease is required for expression of the Bacillus thuringiensis plcR regulon and for virulence (2001), Mol. Microbiol., 40, 963-975.
[Lee 2004] Lee, E.; Ahn, S.; Park, J.; Lee, J.; Ahn, S.; Kong, I. Identification of oligopeptide permease (opp) gene cluster in Vibrio fluvialis and characterization of biofilm production by oppA knockout mutation (2004), FEMS Microbiol. Lett., 240, 21-30.
[Wang 2005] Wang, C.; Lin, C.; Luo, Y.; Tsai, P.; Lin, Y.; Lin, M.T.; Chuang, W.; Liu, C.; Wu, J. Effects of oligopeptide permease in group A streptococcal infection (2005), Infect. Immun., 73, 2881-2890.
[Lorenzana 2004] Lorenzana, L.M.; Perez-Redondo, R.; Santamarta, I.; Martin, J.F.; Liras, P. Two oligopeptide-permease-encoding genes in the clavulanic acid cluster of Streptomyces clavuligerus are essential for production of the beta-lactamase inhibitor (2004), J. Bacteriol., 186, 3431-3438.
[Levdikov 2004] Levdikov, V.M.; Blagova, E.V.; Brannigan, J.A.; Wright, L.; Vagin, A.A.; Wilkinson, A.J. The structure of the oligopeptide-binding protein, AppA, from Bacillus subtilis in complex with a nonapeptide (2004), J. Mol. Biol., 345, 879-892.
[Doeven 2008] Doeven, M.K.; van den Bogaart, G.; Krasnikov, V.; Poolman, B. Probing receptor-translocator interactions in the oligopeptide ABC transporter by fluorescence correlation spectroscopy (2008), Biophys. J., 94, 3956-3965.
[Hopfe 2008] Hopfe, M.; Henrich, B. OppA, the ecto-ATPase of Mycoplasma hominis induces ATP release and cell death in HeLa cells (2008), BMC Microbiol., 8, 55.
[Nakamatsu 2007] Nakamatsu, E.H.; Fujihira, E.; Ferreira, R.C.; Balan, A.; Costa, S.O.; Ferreira, L.C. Oligopeptide uptake and aminoglycoside resistance in Escherichia coli K12 (2007), FEMS Microbiol. Lett., 269, 229-233.
[Balan 2008] Balan, A.; Ferreira, R.C.; Ferreira, L.C. Production of the refolded oligopeptide-binding protein (OppA) encoded by the citrus pathogen Xanthomonas axonopodis pv. Citri (2008), Genet. Mol. Res., 7, 117-126.
[Medrano 2007] Medrano, M.S.; Ding, Y.; Wang, X.G.; Lu, P.; Coburn, J.; Hu, L.T. Regulators of expression of the oligopeptide permease A proteins of Borrelia burgdorferi (2007), J. Bacteriol., 189, 2653-2659.
[Hiron 2007] Hiron, A.; Borezee-Durant, E.; Piard, J.C.; Juillard, V. Only one of four oligopeptide transport systems mediates nitrogen nutrition in Staphylococcus aureus (2007), J. Bacteriol., 189, 5119-5129.
[Wu 2007] Wu, T.K.; Wang, Y.K.; Chen, Y.C.; Feng, J.M.; Liu, Y.H.; Wang, T.Y. Identification of a Vibrio furnissii oligopeptide permease and characterization of its in vitro hemolytic activity (2007), J. Bacteriol., 189, 8215-8223.
[Borezee-Durant 2009] Borezee-Durant, E.; Hiron, A.; Piard, J.C.; Juillard, V. Dual role of the oligopeptide permease Opp3 during growth of Staphylococcus aureus in milk (2009), Appl. Environ. Microbiol., 75, 3355-3357.
[Amberg 2008] Amberg, J.J.; Myr, C.; Kamisaka, Y.; Jordal, A.E.; Rust, M.B.; Hardy, R.W.; Koedijk, R.; Ronnestad, I. Expression of the oligopeptide transporter, PepT1, in larval Atlantic cod (Gadus morhua) (2008), Comp. Biochem. Physiol. B, 150, 177-182.
[Berntsson 2009] Berntsson, R.P.; Doeven, M.K.; Fusetti, F.; Duurkens, R.H.; Sengupta, D.; Marrink, S.J.; Thunnissen, A.M.; Poolman, B.; Slotboom, D.J. The structural basis for peptide selection by the transport receptor OppA (2009), EMBO J., 28, 1332-1340.
[Gardan 2009] Gardan, R.; Besset, C.; Guillot, A.; Gitton, C.; Monnet, V. The oligopeptide transport system is essential for the development of natural competence in Streptococcus thermophilus strain LMD-9 (2009), J. Bacteriol., 191, 4647-4655.
[Aouida 2009] Aouida, M.; Khodami-Pour, A.; Ramotar, D. Novel role for the Saccharomyces cerevisiae oligopeptide transporter Opt2 in drug detoxification (2009), Biochem. Cell Biol., 87, 653-661.
[BRENDA reference 711605] BRENDA reference 711605 
[Flores-Valdez 2009] Flores-Valdez, M.A.; Morris, R.P.; Laval, F.; Daffe, M.; Schoolnik, G.K. Mycobacterium tuberculosis modulates its cell surface via an oligopeptide permease (Opp) transport system (2009), FASEB J., 23, 4091-4104.
[Sangaletti 2009] Sangaletti, R.; Terova, G.; Peres, A.; Bossi, E.; Cora, S.; Saroglia, M. Functional expression of the oligopeptide transporter PepT1 from the sea bass (Dicentrarchus labrax) (2009), Pflugers Arch., 459, 47-54.
[Pike 2009] Pike, S.; Patel, A.; Stacey, G.; Gassmann, W. Arabidopsis OPT6 is an oligopeptide transporter with exceptionally broad substrate specificity (2009), Plant Cell Physiol., 50, 1923-1932.
[Akanuma 2011] Akanuma, G.; Ueki, M.; Ishizuka, M.; Ohnishi, Y.; Horinouchi, S. Control of aerial mycelium formation by the BldK oligopeptide ABC transporter in Streptomyces griseus (2011), FEMS Microbiol. Lett., 315, 54-62.
[Jones 2014] Jones, M.M.; Johnson, A.; Koszelak-Rosenblum, M.; Kirkham, C.; Brauer, A.L.; Malkowski, M.G.; Murphy, T.F. Role of the oligopeptide permease ABC transporter of Moraxella catarrhalis in nutrient acquisition and persistence in the respiratory tract (2014), Infect. Immun., 82, 4758-4766.
[Ding 2012] Ding, Y.; Fu, Y.; Lee, J.C.; Hooper, D.C. Staphylococcus aureus NorD, a putative efflux pump coregulated with the Opp1 oligopeptide permease, contributes selectively to fitness in vivo (2012), J. Bacteriol., 194, 6586-6593.
[Wang 2015] Wang, G.; Li, D.; Ma, X.; An, H.; Zhai, Z.; Ren, F.; Hao, Y. Functional role of oppA encoding an oligopeptide-binding protein from Lactobacillus salivarius Ren in bile tolerance (2015), J. Ind. Microbiol. Biotechnol., 42, 1167-1174.
[Danelishvili 2014] Danelishvili, L.; Stang, B.; Bermudez, L.E. Identification of Mycobacterium avium genes expressed during invivo infection and the role of the oligopeptide transporter OppA in virulence (2014), Microb. Pathog., 76, 67-76.
[Choudhury 2014] Choudhury, H.G.; Tong, Z.; Mathavan, I.; Li, Y.; Iwata, S.; Zirah, S.; Rebuffat, S.; van Veen, H.W.; Beis, K. Structure of an antibacterial peptide ATP-binding cassette transporter in a novel outward occluded state (2014), Proc. Natl. Acad. Sci. USA, 111, 9145-9150.
[Yoon 2016] Yoon, H.J.; Kim, H.J.; Mikami, B.; Yu, Y.G.; Lee, H.H. Crystal structure of a putative oligopeptide-binding periplasmic protein from a hyperthermophile (2016), Extremophiles, 20, 723-731 .
[Groshong 2017] Groshong, A.M.; Dey, A.; Bezsonova, I.; Caimano, M.J.; Radolf, J.D. Peptide uptake is essential for Borrelia burgdorferi viability and involves structural and regulatory complexity of its oligopeptide transporter (2017), mBio, 8, e02047-17 .
[Castro-Rodriguez 2021] Castro-Rodriguez, R.; Escudero, V.; Reguera, M.; Gil-Dixadez, P.; Quintana, J.; Prieto, R.; Kumar, R.; Brear, E.; Grillet, L.; Wen, J.; Mysore, K.; Walker, E.; Smith, P.; Imperial, J.; Gonzalez-Guerrero, M. Medicago truncatula Yellow Stripe-Like7 encodes a peptide transporter participating in symbiotic nitrogen fixation (2021), Plant Cell Environ., 44, 1908-1920.